Metabolic analysis of metabolites in the glycolytic pathway and the Krebs cycle in WT and kcn11 cells that were grown in N-depleted media for 2 days, respectively
Potassium channel KCN11 is required for maintaining cellular osmolarity during nitrogen starvation to control proper cell physiology and TAG accumulation in Chlamydomonas reinhardtii. Feifei Xu, et al. Biotechnol Biofuels. 2020;13:129. PMC7372795, F6

Metabolic analysis of metabolites in the glycolytic pathway and the Krebs cycle in WT and kcn11 cells that were grown in N-depleted media for 2 days, respectively. G3P and acetyl-CoA were also assayed in kcn11 cells supplemented with 40 mM sucrose. G6P: Glucose-6-phosphate; F6P: fructose-6-phosphate; F16BP: fructose-1,6-diphosphate; GA3P: glyceraldehyde-3-phosphate; 3-PGA: 3-Phosphoglyceric acid; DHAP: Dihydroxyacetone phosphate; PEP: phosphoenolpyruvic acid; G3P: glycerol phosphate; LysoPA: lysophosphatide; PA: phosphatidic acid; DAG: diacylglycerol; TAG: triacylglycerol; AKG: Alpha-ketoglutarate
